RPL9 (ribosomal protein L9)
Signalling relations curated in SPIKE. Organism: Homo sapiens.

Member of: Ribosomal proteins (family); 60S ribosomal complex (complex)
Interacts with: DHPS (IP) [PMID 16189514]; FBLN2 (IP) [PMID 16713569]; UBALD1 (Y2H) [PMID 17145710]; RPS3 (IP) [PMID 16169070]; SIAH1 (IP) [PMID 16713569]; MAP3K14 (Y2H) [PMID 17145710]; MOCS2 (IP) [PMID 16169070]; ARL15 (Y2H) [PMID 17145710]